# AT1G06350, delta-9 desaturase-like 4 protein (Arabidopsis thaliana)

Lipid-related gene in the LIPID MAPS Proteome Database (LMP010124). Gene ID 837146. UniProt Q9LMI4.

Synonyms: T2D23.5; T2D23_5
Alternate names: delta-9 desaturase-like 4 protein
EC Number: 1.14.19.-
Cofactor: Name=Fe cation; Xref=ChEBI:CHEBI:24875; Evidence={ECO:0000250};
Pathway: Lipid metabolism; polyunsaturated fatty acid biosynthesis.
Similarity: Belongs to the fatty acid desaturase family. {ECO:0000305}.
Subcellular Location: Endoplasmic reticulum membrane {ECO:0000250}; Multi-pass membrane protein {ECO:0000250}.
BioCyc pathways: glycolipid desaturation
GO function: oxidoreductase activity, acting on paired donors, with oxidation of a pair of donors resulting in the reduction of molecular oxygen to two molecules of water (IEA)
GO process: unsaturated fatty acid biosynthetic process (IEA)
GO component: endoplasmic reticulum (IEA); integral component of membrane (IEA)
Domains: Fatty acid desaturase, type 1; Fatty acid desaturase, type 1, core